MNXR108859: ATP:guanidinoethyyl-methyl-phosphate phosphotransferase

Reaction: H(+) (MNXM1) + ADP (MNXM40333) + N'-phosphoguanidinoethyl methylphosphate (MNXM4675) = ATP (MNXM3) + guanidinoethyl methyl phosphate (MNXM4606)
Mass and charge balanced.
Compounds:
- H(+) (MNXM1; mnx:PROTON), H, charge 1, SMILES [H+]
- ADP (MNXM40333; chebi:456216), C10H12N5O10P2, charge -3, SMILES NC1=NC=NC2=C1N=CN2[C@@H]1O[C@H](COP(=O)([O-])OP(=O)([O-])[O-])[C@@H](O)[C@H]1O
- N'-phosphoguanidinoethyl methylphosphate (MNXM4675; chebi:58599), C4H11N3O7P2, charge -2, SMILES COP(=O)([O-])OCCNC(=[NH2+])NP(=O)([O-])[O-]
- ATP (MNXM3; chebi:30616), C10H12N5O13P3, charge -4, SMILES NC1=NC=NC2=C1N=CN2[C@@H]1O[C@H](COP(=O)([O-])OP(=O)([O-])OP(=O)([O-])[O-])[C@@H](O)[C@H]1O
- guanidinoethyl methyl phosphate (MNXM4606; chebi:58042), C4H12N3O4P, charge 0, SMILES COP(=O)([O-])OCCNC(N)=[NH2+]
EC numbers: 2.7.3.7 (opheline kinase)

The same reaction in each source database:
- KEGG R04388 (ATP:guanidinoethyyl-methyl-phosphate phosphotransferase): ATP + Guanidinoethyl methyl phosphate <=> ADP + N'-Phosphoguanidinoethyl methyl phosphate
- MetaCyc OPHELINE-KINASE-RXN: guanidinoethyl methyl phosphate + ATP = H+ + N'-phosphoguanidinoethyl methyl phosphate + ADP
- Rhea 17553: guanidinoethyl methyl phosphate + ATP = N'-phosphoguanidinoethyl methylphosphate + ADP + H(+)
- ModelSEED rxn03046 (ATP:guanidinoethyyl-methyl-phosphate phosphotransferase; ATP:guanidinoethyl-methyl-phosphate phosphotransferase; R04388; opheline kinase): ATP + Guanidinoethyl methyl phosphate = ADP + H+ + N'-Phosphoguanidinoethyl methyl phosphate
